ModelSEED model template for Gram-negative bacteria, version 7. Each reaction is followed by the functional roles that bring it into a model.

ATP + 2,3-Dihydroxybenzoate => PPi + (2,3-Dihydroxybenzoyl)adenylate (rxn01093; conditional)
  requires: 2,3-dihydroxybenzoate-AMP ligase (EC 2.7.7.58) [enterobactin] siderophore
S-Adenosyl-L-methionine + trans-Aconitate <=> S-Adenosyl-homocysteine + (E)-3-(Methoxycarbonyl)pent-2-enedioate (rxn04016; conditional)
  requires: Trans-aconitate 2-methyltransferase (EC 2.1.1.144)
S-Ribosylhomocysteine => Homocysteine + 4-5-dihydroxy-2-3-pentanedione (rxn05958; conditional)
  requires: S-ribosylhomocysteine lyase (EC 4.4.1.21)
2 H+ + phosphatidylserine didodecanoyl => CO2 + phosphatidylethanolamine didodecanoyl (rxn09197; conditional)
  requires: Phosphatidylserine decarboxylase (EC 4.1.1.65)
2 H+ + phosphatidylserine ditetradecanoyl => CO2 + phosphatidylethanolamine ditetradecanoyl (rxn09198; conditional)
  requires: Phosphatidylserine decarboxylase (EC 4.1.1.65)
2 H+ + phosphatidylserine ditetradec-7-enoyl => CO2 + phosphatidylethanolamine ditetradec-7-enoyl (rxn09199; conditional)
  requires: Phosphatidylserine decarboxylase (EC 4.1.1.65)
2 H+ + phosphatidylserine dihexadecanoyl => CO2 + phosphatidylethanolamine dihexadecanoyl (rxn09200; conditional)
  requires: Phosphatidylserine decarboxylase (EC 4.1.1.65)
2 H+ + phosphatidylserine dihexadec-9-enoyl => CO2 + phosphatidylethanolamine dihexadec-9enoyl (rxn09201; conditional)
  requires: Phosphatidylserine decarboxylase (EC 4.1.1.65)
2 H+ + phosphatidylserine dioctadecanoyl => CO2 + phosphatidylethanolamine dioctadecanoyl (rxn09202; conditional)
  requires: Phosphatidylserine decarboxylase (EC 4.1.1.65)
2 H+ + phosphatidylserine dioctadec-11-enoyl => CO2 + phosphatidylethanolamine dioctadec-11-enoyl (rxn09203; conditional)
  requires: Phosphatidylserine decarboxylase (EC 4.1.1.65)
Formate [cytosol] + 3 H+ [cytosol] + Ubiquinone-8 [cytosol] => CO2 [cytosol] + 2 H+ [extracellular] + Ubiquinol-8 [cytosol] (rxn10114; conditional)
2 H+ + Diisoheptadecanoylphosphatidylserine => CO2 + Diisoheptadecanoylphosphatidylethanolamine (rxn10232; conditional)
  requires: Phosphatidylserine decarboxylase (EC 4.1.1.65)
2 H+ + Dianteisoheptadecanoylphosphatidylserine => CO2 + Dianteisoheptadecanoylphosphatidylethanolamine (rxn10233; conditional)
  requires: Phosphatidylserine decarboxylase (EC 4.1.1.65)
2 H+ + Diisotetradecanoylphosphatidylserine => CO2 + Diisotetradecanoylphosphatidylethanolamine (rxn10234; conditional)
  requires: Phosphatidylserine decarboxylase (EC 4.1.1.65)
2 H+ + Diisopentadecanoylphosphatidylserine => CO2 + Diisopentadecanoylphosphatidylethanolamine (rxn10235; conditional)
  requires: Phosphatidylserine decarboxylase (EC 4.1.1.65)
2 H+ + Dianteisopentadecanoylphosphatidylserine => CO2 + Dianteisopentadecanoylphosphatidylethanolamine (rxn10236; conditional)
  requires: Phosphatidylserine decarboxylase (EC 4.1.1.65)
2 H+ + Diisohexadecanoylphosphatidylserine => CO2 + Diisohexadecanoylphosphatidylethanolamine (rxn10237; conditional)
  requires: Phosphatidylserine decarboxylase (EC 4.1.1.65)
Zn2+ [cytosol] + H+ [extracellular] + K+ [extracellular] <=> Zn2+ [extracellular] + H+ [cytosol] + K+ [cytosol] (rxn05315; conditional)
H+ [extracellular] + K+ [extracellular] + Cd2+ [cytosol] <=> H+ [cytosol] + K+ [cytosol] + Cd2+ [extracellular] (rxn05517; conditional)
  requires: Cobalt-zinc-cadmium resistance protein CzcD
Arsenate [cytosol] => Arsenate [extracellular] (rxn05506; conditional)
  requires: Arsenical pump membrane protein OR Arsenic efflux pump protein
Arsenite [cytosol] <=> Arsenite [extracellular] (rxn05507; conditional)
  requires: Arsenical pump membrane protein OR Arsenic efflux pump protein
Mg [cytosol] <=> Mg [extracellular] (rxn05616; conditional)
  requires: Magnesium transporter OR Magnesium and cobalt transport protein CorA

Name of this pathway: Virulence